Automatic matches of the figure's words to Homo sapiens gene names (unchecked): EPX, MPO, CCL17, IL16, APC, ELL, CCL21

Caption: APC, antigen presenting cell; ANA, anti-nuclear antibodies; BAFF, B cell activating factor; BCA-1, B cell attracting chemokine; CSR, class switch recombination; DAMP, danger-associated molecular pattern; EET, eosinophil extracellular trap; EPX, eosinophil peroxidase; Ig, immunoglobulin; IL, interleukin; NET, neutrophil extracellular trap; MC, mast cell; MPO, myeloperoxidase.
Paper: Autoimmune Responses in Severe Asthma. Manali Mukherjee, et al. Allergy Asthma Immunol Res. 2018 Sep;10(5):428-447. PMC6082822, F1
Pathway figure: Autoimmune Responses in Severe Asthma
